Peptidoglycan biosynthesis in Desulfovibrio desulfuricans (strain ATCC 27774 / DSM 6949 / MB)

Class: Cell wall biogenesis

Member: D-alanine--D-alanine ligase, gene ddl (Ddes_0872), UniProt B8IZ52, EC 6.3.2.4
  2 D-alanine + ATP = D-alanyl-D-alanine + ADP + phosphate + H(+) [RHEA:11224]
  Cofactors: Mg(2+), Mn(2+)
  Location: Cytoplasm
  Evidence for the pathway: by sequence model
Member: Phospho-N-acetylmuramoyl-pentapeptide-transferase, gene mraY (Ddes_1110), UniProt B8IZT8, EC 2.7.8.13
  UDP-N-acetyl-alpha-D-muramoyl-L-alanyl-gamma-D-glutamyl-meso-2,6-diaminopimeloyl-D-alanyl-D-alanine + di-trans,octa-cis-undecaprenyl phosphate = di-trans,octa-cis-undecaprenyl diphospho-N-acetyl-alpha-D-muramoyl-L-alanyl-D-glutamyl-meso-2,6-diaminopimeloyl-D-alanyl-D-alanine + UMP [RHEA:28386]
  Cofactors: Mg(2+)
  Location: Cell inner membrane; Multi-pass membrane protein
  Evidence for the pathway: by sequence model
Member: UDP-N-acetylglucosamine 1-carboxyvinyltransferase, gene murA (Ddes_1845), UniProt B8J283, EC 2.5.1.7
  phosphoenolpyruvate + UDP-N-acetyl-alpha-D-glucosamine = UDP-N-acetyl-3-O-(1-carboxyvinyl)-alpha-D-glucosamine + phosphate [RHEA:18681]
  Location: Cytoplasm
  Function: Cell wall formation. Adds enolpyruvyl to UDP-N-acetylglucosamine.
  Evidence for the pathway: by sequence model
Member: UDP-N-acetylmuramate--L-alanine ligase, gene murC (Ddes_1114), UniProt B8IZU2, EC 6.3.2.8
  UDP-N-acetyl-alpha-D-muramate + L-alanine + ATP = UDP-N-acetyl-alpha-D-muramoyl-L-alanine + ADP + phosphate + H(+) [RHEA:23372]
  Location: Cytoplasm
  Function: Cell wall formation.
  Evidence for the pathway: by sequence model
Member: UDP-N-acetylmuramoylalanine--D-glutamate ligase, gene murD (Ddes_1111), UniProt B8IZT9, EC 6.3.2.9
  UDP-N-acetyl-alpha-D-muramoyl-L-alanine + D-glutamate + ATP = UDP-N-acetyl-alpha-D-muramoyl-L-alanyl-D-glutamate + ADP + phosphate + H(+) [RHEA:16429]
  Location: Cytoplasm
  Evidence for the pathway: by sequence model
